Reaction: H2O2 + 2,6-Dimethoxyhydroquinone <-> 2 H2O + 2,6-Dimethoxybenzoquinone (SABIO-RK)

Pleurotus eryngii: versatile peroxidase (EC 1.11.1.16), vpl2 (O94753). Source: A study on reducing substrates of manganese-oxidizing peroxidases from Pleurotus eryngii and Bjerkandera adusta (PMID 9654123).
  - 2,6-Dimethoxyhydroquinone + H2O2 => 2,6-Dimethoxybenzoquinone + H2O; rate law Michaelis-Menten; pH 3.5; Km(2,6-Dimethoxyhydroquinone) 3.2e-05 M, concentration(H2O2) 0.0001 M, Vmax 0.00055 mol s^-1 g^-1